U12 snRNP (U12 snRNP [nucleoplasm])
Signalling relations curated in SPIKE. Organism: Homo sapiens.
Generated from Reactome U12_snRNP__nucleoplasm_1

Complex with members: SF3B6, snRNP Sm core complex, SF3B
Member of: ATAC A Complex (complex)